MNXR175058: xenobiotic-transporting ATPase

Reaction: erythromycin A (MNXM1363597) [side 1] + H(+) (MNXM1) [side 2] + ADP (MNXM40333) [side 2] + phosphate (MNXM9) [side 2] = erythromycin A (MNXM1363597) [side 2] + ATP (MNXM3) [side 2] + H2O (WATER) [side 2]
Mass and charge balanced. Transport between compartments.
EC numbers: 3.6.3.44 (Transferred entry: 7.6.2.2)

The same reaction in each source database:
- ModelSEED rxn18755 (xenobiotic-transporting ATPase; 3.6.3.44-RXN.ce.metaexp.CPD-13804_CPD-13804; ATP phosphohydrolase (steroid-exporting); ATP phosphohydrolase (xenobiotic-exporting); MDR protein; P-glycoprotein; PDR protein; multidrug-resistance protein; pleiotropic-drug-resistance protein; steroid-transporting ATPase): H2O [inside] + ATP [inside] + Abomacetin [inside] = ADP [inside] + Phosphate [inside] + H+ [inside] + Abomacetin [outside]
